Brain neurons
Organism: Homo sapiens
Source: UniProt tissue, tissue

Members (5):
- ADAM30, NDRG2, SLCO1A2, TCERG1, TNFRSF21